Compound: Trimetrexate
KEGG compound C11154

Properties
  Formula: C19H23N5O3
  Exact mass: 369.1801
  Mol weight: 369.4176

Comment
  Same as: D06238

Cross-references
  CAS: 52128-35-5
  PubChem: 13336
  ChEBI: 9737
  PDB-CCD: TMQ[PDBj]
  NIKKAJI: J22.060D
